Mtf1 (MGI:MGI:101786)
GO-CAM causal activity model. Organism: Mus musculus.

Annotated activities:
- Mtf1 has DNA-binding transcription factor activity [PMID 10952993]
- Mtf1 has RNA polymerase II cis-regulatory region sequence-specific DNA binding [PMID 18605988]
- Mtf1 has cis-regulatory region sequence-specific DNA binding; input Gclc [PMID 9582278]
- Mtf1 has cis-regulatory region sequence-specific DNA binding; input Slc30a1 [PMID 10952993]
- Mtf1 has cis-regulatory region sequence-specific DNA binding; input Ak4; occurs in macrophage [PMID 16886906]
- Mtf1 has histone acetyltransferase binding; input Ep300 [PMID 18605988]
- Mtf1 acts causally upstream of or within response to oxidative stress [PMID 9582278]
- Mtf1 acts causally upstream of or within positive regulation of DNA-templated transcription [PMID 10952993]
- Mtf1 acts causally upstream of or within response to cadmium ion [PMID 9582278]
- Mtf1 acts causally upstream of or within positive regulation of transcription by RNA polymerase II [PMID 23716681]
- Mtf1 acts causally upstream of or within positive regulation of transcription by RNA polymerase II (input Slc30a1) [PMID 10931824]
- Mtf1 acts causally upstream of or within positive regulation of transcription by RNA polymerase II (input Gclc) [PMID 9582278]
Other statements:
- Mtf1 (located in nucleus) [PMID 10952993]